MMUT: pathway-derived functional interactions
Reactome functional interaction network. Organism: Homo sapiens.

MMUT is functionally linked, without direction, to [same complex] MMAA.